Copper Sulfate
Danio rerio, Comparative Toxicogenomics Database, MeSH D019327

Copper Sulfate results in increased expression of mRNA:
- abcb5, abi1a, actr2a, agpat2, agps, akr1a1b, amd1, amy2a, anp32a, anxa4, arcn1a, arl4d, arl9, arxa, atp1a1a.1, atp2b1a, atrx, bag5, baiap2a, bcor, bokb, btaf1, c7b, cacng2b, casq1a, cbfb, cbln8, cbx1a, cdc27, cds2, cep43, cfap100, chd7, cilp, clec14a, clic2, clic3, cln6a, clptm1l, col18a1a, col5a3a, coro1b, sst6.1, cpa1, crppa, ctdspla, cuedc2, cwc22, cxcl12b, cyp51a1, cyth1a, daam1b, daxx, dbh, dctn5, ddx4, dedd2, dennd2da, dgcr8, dock8, drosha, dstyk, dtnbp1a, dusp1, eif3g, eif4e1b, eif4e1c, eif4g2a, ela2l, esr1, evla, exoc3, exosc6, ezh2, fam3a, fam3c, fbln1, fbxw11b, fnta, foxa3, gck, ggctb, gnmt, gnrh2, gpx1b, grin1a, gtf2f1, gucy2f, guk1b, hapln1a, hdac3, heatr3, her1, her8a, hexim1, hic2, hmgb2b, hmgn6, hmx3a, hoxa3a, hoxb5b, hoxd3a, hsd17b1, hsf2, hsp90aa1.1, hspd1, ids, igl4v9, immt, itga6b, kdm1a, kdm6al, kif20bb, klf12a, klhl31, l3mbtl3, laptm4b, lima1a, lman2, mapk4, mat2aa, mdm4, MEF2A, mef2ca, meis1b, meis2b, mhc1uea, micos10, mos, msrb1a, mt2, n4bp1, nucleolin, ndrg3a, necap1, nenf, neurod1, nfasca, nkx3-2, nnt, npy8br, nr5a2, nrp2b, nsd2, nup205, ocrl, or42d3, pabpc1l, pacsin1b, pbx2 (PMID 19789285)
- pdcd4b, pfn2a, pias4b, pih1d1, pklr, pls3, pltp, polr2eb, ppp2r1ba, praf2, prkci, prph2a, pth3r, ptpn23a, ptpn2a, pvalb2, pygo2, rab11ba, ranbp9, rap1gapa, rap2c, rbbp5, rbp2a, rgl1, rnd3b, rnpc3, rspo3, scamp2, sdf2, sema3d, septin4a, SHISA2, six2a, six6b, skib, slc26a11, slc39a1, slc43a1a, slc6a19b, smad2, smarcd1, smg5, snai3, sncb, snx14, spdya, srd5a3, srp54, srsf1a, stambpa, stau1, stmn1a, stom, SUMO2, syt4, tada2a, taf11, tat, tfdp1a, tjp3, tk2, tle2a, tmbim4, cdc50ab, tomm5, tuba2, tuba4l, tube1, ube2d1b, ubr5, ubr7, ubxn4, umps, upf2, usp7, vegfaa, vrk1, vsx2, wdr21, wt1a, yju2, zdhhc8b, zfand4, zfr, zfyve21, zpr1 (PMID 19789285)
- bcl2a, il6, marco, stat1a, stat3, stat6, tgfb1a (PMID 38211931)
- ada2b, mapda, il1b, ptgs2a, TNF (PMID 23933163)
- cxcl8a, lyz, mpx, tnfa (PMID 29902668)
- atp7a, slc11a2, slc40a1 (PMID 18987288)
- nkx2.2a (PMID 28806688)

Copper Sulfate results in decreased expression of mRNA:
- abcb5, abi1a, actr2a, agpat2, agps, akr1a1b, amd1, amy2a, anp32a, anxa4, arcn1a, arl4d, arl9, arxa, atp2b1a, atrx, bag5, baiap2a, bcor, bokb, btaf1, c7b, cacng2b, casq1a, cbfb, cbln8, cbx1a, cdc27, cds2, cfap100, chd7, cilp, clec14a, clic3, cln6a, clptm1l, col18a1a, col5a3a, coro1b, sst6.1, cpa1, cpeb1b, crppa, crygm6, ctdspla, cwc22, cxcl12b, cyp51a1, cyth1a, daam1b, daxx, dctn5, ddx4, dedd2, dennd2da, dgcr8, dock8, drosha, dstyk, dtnbp1a, dusp1, eif3g, eif4e1b, eif4e1c, eif4g2a, ela2l, esr1, evla, exoc3, exosc6, ezh2, faf2, fam3a, fam3c, fbln1, fbxw11b, fnta, foxa3, gck, ggctb, gnmt, gnrh2, gpx1b, gria2b, grin1a, gtf2f1, gucy2f, guk1b, hapln1a, hdac3, heatr3, her1, her8a, hexim1, hic2, hmgb2b, hmgn6, hmx3a, hoxa3a, hoxb5b, hoxc1a, hoxd3a, hsd11b2, hsf2, hsp90aa1.1, hspd1, ids, igl4v9, immt, itga6b, kdm6al, kif20bb, klf12a, klhl31, kras, l3mbtl3, laptm4b, lima1a, lman2, mdm4, MEF2A, meis1b, meis2b, mos, mpi, msrb1a, n4bp1, nucleolin, ndrg3a, necap1, nenf, neurod1, nfasca, nkx3-2, nnt, npy8br, nr5a2, nrp2b, nsd2, nup205, ocrl, pabpc1l, pacsin1b, pbx2, pdcd4b, pfn2a, pias4b, pih1d1, pls3, pltp (PMID 19789285)
- polr1d, polr2eb, ppp2r1ba, praf2, prdx5, prkci, prph2a, pth3r, ptpn23a, pvalb2, pygo2, rab11ba, ranbp9, rap1gapa, rap2c, rbbp5, rbm22, rgl1, rhbdl2, rlbp1a, rnd3b, rspo3, scamp2, sdf2, sema3d, septin4a, SHISA2, six2a, skib, slc26a11, slc39a1, slc39a9, slc43a1a, slc6a19b, smad2, smarcd1, smg5, snai3, sncb, snrpd3, snx14, spdya, srd5a3, srp54, srsf1a, srsf5a, stambpa, stau1, stmn1a, stom, SUMO2, syt4, taf11, tat, tfdp1a, tjp3, tk2, tmbim4, tmsb, tomm5, tuba4l, tube1, ube2d1b, ubr5, ubr7, umps, upf2, usp7, vegfaa, vrk1, vsx2, wdr21, wt1a, yju2, zdhhc8b, zfand4, zfr, zfyve21, zpr1 (PMID 19789285)
- agrp, angptl1b, camk2b2, cldnb, cryabb, cyp2ad2, fam131aa, krt98, mymk, nitr6a, nr5a5, tnmd (PMID 28806688)
- entpd1, entpd2a.1, entpd2a.2, nt5e (PMID 17499414)
- ada2a, il10 (PMID 23933163)

Copper Sulfate results in decreased activity of mRNA:
- entpd1, entpd2a.1, entpd2a.2 (PMID 17499414)

Copper Sulfate affects the expression of mRNA:
- baxa (PMID 38211931)

Copper Sulfate results in decreased activity of protein:
- cat (PMID 23933163)

Copper Sulfate results in increased activity of protein:
- cat (PMID 16828738)

Copper Sulfate results in decreased expression of protein:
- slc31a1 (PMID 18987288)

Interactions in context:
- [Copper Sulfate results in increased abundance of Copper] which results in decreased expression of ABCG2A mRNA (PMID 30336314)
- [Copper Sulfate results in increased abundance of Copper] which results in increased expression of ACACA mRNA (PMID 30336314)
- fatostatin inhibits the reaction [[Copper Sulfate results in increased abundance of Copper] which results in increased expression of ACACA mRNA] (PMID 30336314)
- SR9243 inhibits the reaction [[Copper Sulfate results in increased abundance of Copper] which results in increased expression of ACACA mRNA] (PMID 30336314)
- [Copper Sulfate results in increased abundance of Copper] which results in increased expression of ACSBG2 mRNA (PMID 30336314)
- [Copper Sulfate results in increased abundance of Copper] which affects the expression of ACSL1A mRNA (PMID 30336314)
- [Copper Sulfate results in increased abundance of Copper] which results in increased expression of ACSL1A mRNA (PMID 30336314)
- [Copper Sulfate results in increased abundance of Copper] which results in increased expression of ACSL1B mRNA (PMID 30336314)
- [Copper Sulfate results in increased abundance of Copper] which results in increased expression of ACSL4A mRNA (PMID 30336314)
- [Copper Sulfate co-treated with Iron, Dietary] results in increased expression of ATP7A mRNA (PMID 18987288)
- xanthohumol affects the reaction [Copper Sulfate affects the expression of BAXA mRNA] (PMID 38211931)
- xanthohumol promotes the reaction [Copper Sulfate results in increased expression of BCL2A mRNA] (PMID 38211931)
- [Copper Sulfate results in increased abundance of Copper] which results in decreased expression of CPT1AA mRNA (PMID 30336314)
- [Copper Sulfate results in increased abundance of Copper] which results in decreased expression of CYP2R1 mRNA (PMID 30336314)
- [Copper Sulfate results in increased abundance of Copper] which results in increased expression of DGAT1A mRNA (PMID 30336314)
- fatostatin inhibits the reaction [[Copper Sulfate results in increased abundance of Copper] which results in increased expression of DGAT1A mRNA] (PMID 30336314)
- SR9243 inhibits the reaction [[Copper Sulfate results in increased abundance of Copper] which results in increased expression of DGAT1A mRNA] (PMID 30336314)
- [Copper Sulfate results in increased abundance of Copper] which results in increased expression of DGAT2 mRNA (PMID 30336314)
- [Copper Sulfate results in increased abundance of Copper] which results in decreased expression of DNMT1 mRNA (PMID 35728670)
- [Copper Sulfate results in increased abundance of Copper] which affects the expression of DNMT3AA mRNA (PMID 35728670)
- [Copper Sulfate results in increased abundance of Copper] which results in decreased expression of DNMT3AB mRNA (PMID 35728670)
- [Copper Sulfate results in increased abundance of Copper] which results in decreased expression of DNMT3BA mRNA (PMID 35728670)
- [Copper Sulfate results in increased abundance of Copper] which results in decreased expression of DNMT3BB.1 mRNA (PMID 35728670)
- [Copper Sulfate results in increased abundance of Copper] which results in decreased expression of DNMT3BB.2 mRNA (PMID 35728670)
- [Copper Sulfate results in increased abundance of Copper] which results in decreased expression of DNMT3BB.3 mRNA (PMID 35728670)
- [Copper Sulfate results in increased abundance of Copper] which results in increased expression of ELOVL2 mRNA (PMID 30336314)
- [Copper Sulfate results in increased abundance of Copper] which results in increased expression of ELOVL6 mRNA (PMID 30336314)
- [Copper Sulfate results in increased abundance of Copper] which results in increased expression of FADS2 mRNA (PMID 30336314)
- [Copper Sulfate results in increased abundance of Copper] which results in increased activity of FASN protein (PMID 30336314)
- [Copper Sulfate results in increased abundance of Copper] which results in increased expression of FASN mRNA (PMID 30336314)
- fatostatin inhibits the reaction [[Copper Sulfate results in increased abundance of Copper] which results in increased activity of FASN protein] (PMID 30336314)
- fatostatin inhibits the reaction [[Copper Sulfate results in increased abundance of Copper] which results in increased expression of FASN mRNA] (PMID 30336314)
- SR9243 inhibits the reaction [[Copper Sulfate results in increased abundance of Copper] which results in increased activity of FASN protein] (PMID 30336314)
- SR9243 inhibits the reaction [[Copper Sulfate results in increased abundance of Copper] which results in increased expression of FASN mRNA] (PMID 30336314)
- [Copper Sulfate results in increased abundance of Copper] which results in increased activity of G6PD protein (PMID 30336314)
- [Copper Sulfate results in increased abundance of Copper] which results in increased expression of G6PD mRNA (PMID 30336314)
- fatostatin inhibits the reaction [[Copper Sulfate results in increased abundance of Copper] which results in increased expression of G6PD mRNA] (PMID 30336314)
- SR9243 inhibits the reaction [[Copper Sulfate results in increased abundance of Copper] which results in increased activity of G6PD protein] (PMID 30336314)
- [Copper Sulfate results in increased abundance of Copper] which results in increased expression of GPAM mRNA (PMID 30336314)
- [Copper Sulfate results in increased abundance of Copper] which results in increased activity of IDH protein (PMID 30336314)
- [Copper Sulfate results in increased abundance of Copper] which results in increased expression of IDH mRNA (PMID 30336314)
- fatostatin inhibits the reaction [[Copper Sulfate results in increased abundance of Copper] which results in increased activity of IDH protein] (PMID 30336314)
- SR9243 inhibits the reaction [[Copper Sulfate results in increased abundance of Copper] which results in increased activity of IDH protein] (PMID 30336314)
- SR9243 inhibits the reaction [[Copper Sulfate results in increased abundance of Copper] which results in increased expression of IDH mRNA] (PMID 30336314)
- xanthohumol inhibits the reaction [Copper Sulfate results in decreased expression of IL10 mRNA] (PMID 38211931)
- xanthohumol inhibits the reaction [Copper Sulfate results in increased expression of IL1B mRNA] (PMID 38211931)
- xanthohumol inhibits the reaction [Copper Sulfate results in increased expression of IL6 mRNA] (PMID 38211931)
- [Copper Sulfate results in increased abundance of Copper] which results in decreased expression of ISL1A mRNA (PMID 35728670)
- [Copper Sulfate results in increased abundance of Copper] which results in decreased expression of ISL2A mRNA (PMID 35728670)
- [Copper Sulfate results in increased abundance of Copper] which results in decreased expression of ISL2B mRNA (PMID 35728670)
- [Copper Sulfate results in increased abundance of Copper] which results in decreased expression of LIPCA mRNA (PMID 30336314)
- xanthohumol promotes the reaction [Copper Sulfate results in increased expression of MARCO mRNA] (PMID 38211931)
- [Copper Sulfate results in increased abundance of Copper] which results in increased expression of MOGAT2 mRNA (PMID 30336314)
- fatostatin inhibits the reaction [[Copper Sulfate results in increased abundance of Copper] which results in increased expression of MOGAT2 mRNA] (PMID 30336314)
- SR9243 inhibits the reaction [[Copper Sulfate results in increased abundance of Copper] which results in increased expression of MOGAT2 mRNA] (PMID 30336314)
- [Copper Sulfate results in increased abundance of Copper] which results in increased expression of MOGAT3A mRNA (PMID 30336314)
- SR9243 inhibits the reaction [[Copper Sulfate results in increased abundance of Copper] which results in increased expression of MOGAT3A mRNA] (PMID 30336314)
- [Copper Sulfate co-treated with Iron, Dietary] results in increased expression of MT2 mRNA (PMID 18987288)
- [Copper Sulfate results in increased abundance of Copper] which results in decreased expression of NEUROD1 mRNA (PMID 35728670)
- [Copper Sulfate results in increased abundance of Copper] which results in decreased expression of OLIG2 mRNA (PMID 35728670)
- [Copper Sulfate results in increased abundance of Copper] which results in decreased expression of PCNA mRNA (PMID 35728670)
- [Copper Sulfate results in increased abundance of Copper] which results in decreased expression of PCNA protein (PMID 35728670)
- [Copper Sulfate results in increased abundance of Copper] which results in increased activity of PGD protein (PMID 30336314)
- [Copper Sulfate co-treated with Iron, Dietary] results in increased expression of SLC11A2 mRNA (PMID 18987288)
- [Copper Sulfate results in increased abundance of Copper] which results in decreased expression of SLC27A2 mRNA (PMID 30336314)
- [Copper Sulfate co-treated with Iron, Dietary] results in increased expression of SLC31A1 mRNA (PMID 18987288)
- Iron, Dietary inhibits the reaction [Copper Sulfate results in decreased expression of SLC31A1 protein] (PMID 18987288)
- [Copper Sulfate co-treated with Iron, Dietary] results in increased expression of SLC40A1 mRNA (PMID 18987288)
- [Copper Sulfate results in increased abundance of Copper] which results in decreased expression of SOX2 mRNA (PMID 35728670)
- [Copper Sulfate results in increased abundance of Copper] which results in increased expression of SREBF1 mRNA (PMID 30336314)
- fatostatin inhibits the reaction [[Copper Sulfate results in increased abundance of Copper] which results in increased expression of SREBF1 mRNA] (PMID 30336314)
- xanthohumol inhibits the reaction [Copper Sulfate results in increased expression of STAT1A mRNA] (PMID 38211931)
- xanthohumol inhibits the reaction [Copper Sulfate results in increased expression of STAT3 mRNA] (PMID 38211931)
- xanthohumol inhibits the reaction [Copper Sulfate results in increased expression of STAT6 mRNA] (PMID 38211931)

Effects on cell and tissue processes:
- Copper Sulfate results in increased apoptotic process, in Central Nervous System (PMID 21720676)
- Copper Sulfate results in increased apoptotic process, in Gills (PMID 21720676)
- Copper Sulfate results in increased apoptotic process, in Pronephros (PMID 21720676)
- [Copper Sulfate results in increased abundance of Copper] which results in decreased carnitine O-palmitoyltransferase activity, in Liver (PMID 30336314)
- Copper Sulfate results in increased cell migration, in Lateral Line System (PMID 31857089)
- [Copper Sulfate results in increased inflammatory response] which results in increased cell migration, in Lateral Line System (PMID 31857089)
- Isoniazid inhibits the reaction [Copper Sulfate results in increased cell migration], in Lateral Line System (PMID 31857089)
- Isoniazid inhibits the reaction [[Copper Sulfate results in increased inflammatory response] which results in increased cell migration], in Lateral Line System (PMID 31857089)
- Copper Sulfate results in increased inflammatory response, in Lateral Line System (PMID 31857089)
- Isoniazid inhibits the reaction [Copper Sulfate results in increased inflammatory response], in Lateral Line System (PMID 31857089)
- [Copper Sulfate results in increased abundance of Copper] which results in increased lipid droplet formation, in Liver (PMID 30336314)
- Copper Sulfate results in increased macrophage activation, in Lateral Line System (PMID 38211931)
- xanthohumol promotes the reaction [Copper Sulfate results in increased macrophage activation], in Lateral Line System (PMID 38211931)
- [Copper Sulfate results in increased abundance of Copper] which results in increased malic enzyme activity, in Liver (PMID 30336314)
- [Copper Sulfate results in increased abundance of Copper] which results in increased malic enzyme activity, in Hepatocytes, Cells, Cultured (PMID 30336314)
- fatostatin inhibits the reaction [[Copper Sulfate results in increased abundance of Copper] which results in increased malic enzyme activity], in Hepatocytes, Cells, Cultured (PMID 30336314)
- Copper Sulfate results in increased necrotic cell death, in Lateral Line System (PMID 38211931)
- xanthohumol inhibits the reaction [Copper Sulfate results in increased necrotic cell death], in Lateral Line System (PMID 38211931)
- Copper Sulfate results in decreased neuromast hair cell development, in Lateral Line System (PMID 38211931)
- xanthohumol inhibits the reaction [Copper Sulfate results in decreased neuromast hair cell development], in Lateral Line System (PMID 38211931)
- Copper Sulfate results in increased neutrophil migration, in Lateral Line System (PMID 38211931)
- xanthohumol inhibits the reaction [Copper Sulfate results in increased neutrophil migration], in Lateral Line System (PMID 38211931)
- Copper Sulfate results in increased positive regulation of leukocyte proliferation, in Neutrophils (PMID 29902668)
- [Copper Sulfate results in increased abundance of Copper] which results in increased triglyceride biosynthetic process, in Hepatocytes, Cells, Cultured (PMID 30336314)
- fatostatin inhibits the reaction [[Copper Sulfate results in increased abundance of Copper] which results in increased triglyceride biosynthetic process], in Hepatocytes, Cells, Cultured (PMID 30336314)
- SR9243 inhibits the reaction [[Copper Sulfate results in increased abundance of Copper] which results in increased triglyceride biosynthetic process], in Hepatocytes, Cells, Cultured (PMID 30336314)
- [Copper Sulfate results in increased abundance of Copper] which results in increased vacuole organization, in Liver, Hepatocytes (PMID 30336314)
